Protein SOLO (gene SOLO, UniProt Q8TER5, HMDBP11491)

Organism: Homo sapiens
Location: Cytoplasm
General function: Involved in Rho guanyl-nucleotide exchange factor activity
Specific function: May act as a guanine nucleotide exchange factor (GEF)
Domains: RhoGEF (PF00621)

Associated metabolites
Guanosine triphosphate; Guanosine diphosphate; Guanosine monophosphate

Gene Ontology
Component: cell part; intracellular
Function: gtpase regulator activity; nucleoside-triphosphatase regulator activity; enzyme regulator activity; small gtpase regulator activity; ras guanyl-nucleotide exchange factor activity; rho guanyl-nucleotide exchange factor activity
Process: regulation of small gtpase mediated signal transduction; regulation of signal transduction; regulation of cell communication; regulation of ras protein signal transduction; regulation of rho protein signal transduction; regulation of cellular process; regulation of biological process; biological regulation

References
PMID 14702039, PMID 15489334, PMID 18669648, PMID 19369195, PMID 19413330, PMID 17974005, PMID 12508121, PMID 16143467